Organism: Homo sapiens

Regulation collected from pathway and interaction resources:
- ATM (Serine-protein kinase ATM) acts on [this gene product] [SPIKE; PMID 17525332]
- AR (Androgen receptor) regulates transcription of [this gene product] [HTRIdb; PMID 20610535]
- FOXP3 (Forkhead box protein P3) regulates transcription of [this gene product] [HTRIdb; PMID 20554955]
- hsa-miR-145 targets the mRNA of [this gene product] [miRecords; PMID 15131085]

Intercellular roles and location: intracellular, transmembrane

Target: PARP8
Identifier: Q8N3A8
Protein name: Protein mono-ADP-ribosyltransferase PARP8